Cofactor, Prosthetic Group, Electron Carrier Degradation

ModelSEED biochemistry holds 57 reactions in this class.

Broader classes: Degradation/Utilization/Assimilation

Narrower classes: Chlorophyll a Degradation; Heme Degradation; Tetrapyrrole Degradation

Pathways whose reactions all fall in this class (13):
- ascorbate recycling (cytosolic) (10 reactions)
- chlorophyll a degradation I (7 reactions)
- chlorophyll a degradation II (6 reactions)
- chlorophyll a degradation III (3 reactions)
- glutathione degradation (DUG pathway-yeast) (2 reactions)
- heme degradation I (9 reactions)
- heme degradation II (1 reactions)
- heme degradation III (2 reactions)
- heme degradation IV (1 reactions)
- heme degradation V (3 reactions)
- heme degradation VI (2 reactions)
- heme degradation VII (2 reactions)
- vitamin B6 degradation (15 reactions)